Disease: CEBALID syndrome
KEGG disease H03057
Category: Congenital malformation

CEBALID syndrome is a novel neurodevelopmental and craniofacial disorder characterized by partial rhombencephalosynapsis. Truncating mutations in MN1 have been reported in individuals with this syndrome. MN1 encodes a transcriptional co-regulator that has been previously implicated in acute myeloid leukemia and palate development. It is suggested that MN1 plays a critical role in human craniofacial and brain development.

[Genes]
- MN1 (MN1 proto-oncogene, transcriptional regulator)

[Classification]
- Human diseases in ICD-11 classification > 20 Developmental anomalies > Multiple developmental anomalies or syndromes > LD20  Syndromes with central nervous system anomalies as a major feature

[Cross-references]
- ICD-11: LD20.Y
- OMIM: 618774

[References]
- Mak CCY et al. MN1 C-terminal truncation syndrome is a novel neurodevelopmental and craniofacial disorder with partial rhombencephalosynapsis. Brain 143:55-68 (2020) doi:10.1093/brain/awz379
- Miyake N et al. Gain-of-Function MN1 Truncation Variants Cause a Recognizable Syndrome with Craniofacial and Brain Abnormalities. Am J Hum Genet 106:13-25 (2020) doi:10.1016/j.ajhg.2019.11.011
